Regulon: Rex regulon
Species: Streptococcus agalactiae 2603V/R
Database: RegPrecise 3
Biological process: Energy metabolism
Effector: NADH
Regulator family: Rex
Regulator locus tag: SAG1100
Regulog: Rex - Streptococcaceae
Regulator type: Transcription factor
Regulation mode: repressor
Size: 10 genes in 10 operons
Method: comparative genomics reconstruction; positions are relative to the first gene's start codon

Regulated operons:
- adhE. Sites: TTGAAAAAAAGTTCACAA at -113 (score 5.2); TTGTGAAACTATTTACAA at -90 (score 5.5); TTGTGAAACATTTAACAA at -35 (score 5.6). Genes: adhE (SAG0053): Alcohol dehydrogenase (EC 1.1.1.1), Fe-dependent; Acetaldehyde dehydrogenase (EC 1.2.1.10).
- gap. Site: AAGTTAATCTTTTCACAT at -76 (score 4.4). Genes: gap (SAG1768): NAD-dependent glyceraldehyde-3-phosphate dehydrogenase (EC 1.2.1.12).
- pgk. Site: TTGTGAAAAAGTAATCAA at -84 (score 4.7). Genes: pgk (SAG1766): Phosphoglycerate kinase (EC 2.7.2.3).
- tpi. Site: TCGTGAAACTTTTAATTA at -72 (score 4). Genes: tpi (SAG0763): Triosephosphate isomerase (EC 5.3.1.1).
- noxE. Sites: TTGTGAATTTGTGAAAAA at -165 (score 4.3); TTGTGAATAATGTTATAA at -59 (score 4.7). Genes: noxE (SAG0958): NADH oxidase (EC 1.6.99.3).
- forT. Site: AAGTTAATAAAATCACAT at -32 (score 4.5). Genes: forT (SAG1084): Formate/nitrite family of transporters.
- ldh. Site: TTGCAAATTTTTTCACAT at -102 (score 4.4). Genes: ldh (SAG0959): L-lactate dehydrogenase (EC 1.1.1.27).
- adhB1. Sites: TTAAGAATATTTTCAAAA at -118 (score 4.4); TTGTGAAGAATAATACAA at -73 (score 4.8). Genes: adhB1 (SAG0054): Alcohol dehydrogenase (EC 1.1.1.1), Zn-dependent.
- eno. Site: TAGTGATTTTTTTATCAA at -123 (score 4.4). Genes: eno (SAG0628): Enolase (EC 4.2.1.11).
- rex. Site: TAATAAAATTTTTAACAA at -36 (score 4.5). Genes: rex (SAG1100): Redox-sensitive transcriptional regulator Rex, Rex family.
